Curated chemical-gene interactions, Comparative Toxicogenomics Database
Organism: Rattus norvegicus

Interactions in context:
- the compound inhibits the reaction [SLC13A4 protein affects the transport of Sulfates] (PMID 16129486)

Compound: Molybdenum (MeSH D008982)
